(S)-2-hydroxyglutarate + NAD(+) = 2-oxoglutarate + NADH + H(+)
Rhea reaction RHEA:57172

Left side:
- (S)-2-hydroxyglutarate [(S)-2-hydroxyglutarate(2−)]: CHEBI:16782; formula C5H6O5, charge -2; SMILES O=C([O-])CC[C@H](O)C(=O)[O-]
- NAD(+) [NAD(1−)]: CHEBI:57540; formula C21H26N7O14P2, charge -1; SMILES NC(=O)c1ccc[n+]([C@@H]2O[C@H](COP(=O)([O-])OP(=O)([O-])OC[C@H]3O[C@@H](n4cnc5c(N)ncnc54)[C@H](O)[C@@H]3O)[C@@H](O)[C@H]2O)c1
Right side:
- 2-oxoglutarate [2-oxoglutarate(2−)]: CHEBI:16810; formula C5H4O5, charge -2; SMILES O=C([O-])CCC(=O)C(=O)[O-]
- NADH [NADH(2−)]: CHEBI:57945; formula C21H27N7O14P2, charge -2; SMILES NC(=O)C1=CN([C@@H]2O[C@H](COP(=O)([O-])OP(=O)([O-])OC[C@H]3O[C@@H](n4cnc5c(N)ncnc54)[C@H](O)[C@@H]3O)[C@@H](O)[C@H]2O)C=CC1
- H(+) [hydron]: CHEBI:15378; formula H, charge 1; SMILES [H+]
Reaction SMILES (left to right): O=C([O-])CC[C@H](O)C(=O)[O-].NC(=O)C1=CC=C[N+]([C@@H]2O[C@H](COP(=O)([O-])OP(=O)([O-])OC[C@H]3O[C@@H](N4C=NC5=C4N=CN=C5N)[C@H](O)[C@@H]3O)[C@@H](O)[C@H]2O)=C1>>O=C([O-])CCC(=O)C(=O)[O-].NC(=O)C1=CN([C@@H]2O[C@H](COP(=O)([O-])OP(=O)([O-])OC[C@H]3O[C@@H](N4C=NC5=C4N=CN=C5N)[C@H](O)[C@@H]3O)[C@@H](O)[C@H]2O)C=CC1.[H+]
Status: approved, chemically balanced.
Gene Ontology function: GO:0047545 (S)-2-hydroxyglutarate dehydrogenase activity
Specific form of: (S)-2-hydroxyglutarate + A = 2-oxoglutarate + AH2 (RHEA:21252)

Enzymes curated in Swiss-Prot (34 proteins, 17 organisms):
- Homo sapiens (Human): LDHA, L-lactate dehydrogenase A chain (P00338; physiological direction right-to-left; experimental; PMID:28263965); LDHC, L-lactate dehydrogenase C chain (P07864; physiological direction right-to-left; by similarity); MDH1, Malate dehydrogenase, cytoplasmic (P40925; physiological direction right-to-left; experimental; PMID:28263965, PMID:34012073); MDH2, Malate dehydrogenase, mitochondrial (P40926; physiological direction right-to-left; experimental; PMID:28263965, PMID:42162436)
- Methanocaldococcus jannaschii (strain ATCC 43067 / DSM 2661 / JAL-1 / JCM 10045 / NBRC 100440) (Methanococcus jannaschii): comC, L-sulfolactate dehydrogenase (Q58820; physiological direction right-to-left; experimental; PMID:10850983, PMID:11451450)
- Mus musculus (Mouse): Ldhc, L-lactate dehydrogenase C chain (P00342; physiological direction right-to-left; experimental; PMID:40638696); Ldha, L-lactate dehydrogenase A chain (P06151; physiological direction right-to-left; by similarity); Mdh2, Malate dehydrogenase, mitochondrial (P08249; physiological direction right-to-left; by similarity); Mdh1, Malate dehydrogenase, cytoplasmic (P14152; physiological direction right-to-left; by similarity)
- Bos grunniens (Wild yak) (Bos mutus grunniens): LDHA, L-lactate dehydrogenase A chain (A0A1F3; physiological direction right-to-left; by similarity)
- Bos taurus (Bovine): LDHA, L-lactate dehydrogenase A chain (P19858; physiological direction right-to-left; by similarity); MDH2, Malate dehydrogenase, mitochondrial (Q32LG3; physiological direction right-to-left; by similarity); MDH1, Malate dehydrogenase, cytoplasmic (Q3T145; physiological direction right-to-left; by similarity)
- Felis catus (Cat) (Felis silvestris catus): MDH2, Malate dehydrogenase, mitochondrial (K0J107; physiological direction right-to-left; by similarity); MDH1, Malate dehydrogenase, cytoplasmic (Q7YRU4; physiological direction right-to-left; by similarity)
- Gallus gallus (Chicken): MDH1, Malate dehydrogenase, cytoplasmic (Q5ZME2; physiological direction right-to-left; by similarity)
- Macaca fascicularis (Crab-eating macaque) (Cynomolgus monkey): MDH2, Malate dehydrogenase, mitochondrial (Q4R568; physiological direction right-to-left; by similarity); LDHA, L-lactate dehydrogenase A chain (Q9BE24; physiological direction right-to-left; by similarity)
- Monodelphis domestica (Gray short-tailed opossum): LDHA, L-lactate dehydrogenase A chain (Q9XT87; physiological direction right-to-left; by similarity)
- Oryctolagus cuniculus (Rabbit): LDHA, L-lactate dehydrogenase A chain (P13491; physiological direction right-to-left; by similarity)
- Pan troglodytes (Chimpanzee): LDHA, L-lactate dehydrogenase A chain (Q5R1W9; physiological direction right-to-left; by similarity)
- Pongo abelii (Sumatran orangutan) (Pongo pygmaeus abelii): MDH2, Malate dehydrogenase, mitochondrial (Q5NVR2; physiological direction right-to-left; by similarity); LDHA, L-lactate dehydrogenase A chain (Q5R5F0; physiological direction right-to-left; by similarity)
- Rattus norvegicus (Rat): Mdh1, Malate dehydrogenase, cytoplasmic (O88989; physiological direction right-to-left; by similarity); Mdh2, Malate dehydrogenase, mitochondrial (P04636; physiological direction right-to-left; by similarity); Ldha, L-lactate dehydrogenase A chain (P04642; physiological direction right-to-left; by similarity); Ldhc, L-lactate dehydrogenase C chain (P19629; physiological direction right-to-left; by similarity)
- Sus scrofa (Pig): LDHA, L-lactate dehydrogenase A chain (P00339; physiological direction right-to-left; by similarity); MDH2, Malate dehydrogenase, mitochondrial (P00346; physiological direction right-to-left; by similarity); MDH1, Malate dehydrogenase, cytoplasmic (P11708; physiological direction right-to-left; by similarity); LDHC, L-lactate dehydrogenase C chain (Q9TSX5; physiological direction right-to-left; by similarity)
- Vulpes vulpes (Red fox): LDHC, L-lactate dehydrogenase C chain (Q29563; physiological direction right-to-left; by similarity)
- Xenopus laevis (African clawed frog): mdh1, Malate dehydrogenase, cytoplasmic (Q6PAB3; physiological direction right-to-left; by similarity)
- Xenopus tropicalis (Western clawed frog) (Silurana tropicalis): mdh1, Malate dehydrogenase, cytoplasmic (Q6DIY9; physiological direction right-to-left; by similarity)

Literature: PMID:23334546, PMID:17876720, PMID:17603759
